Automatic matches of the figure's words to Homo sapiens gene names (unchecked): IRF6, TLR4, CSF3, LBP

Caption: Balanced modulation of LBP-effect by LBP blockade and G-CSF pretreatment in sepsis. (a) on one hand, LBP promotes bacterial clearance, but on the other hand, it contributes to the sensitization of inflammatory response via activation of NF-κB signaling pathway. (b) Interfering with the LBP-mediated inflammatory response by LBP blockade reduces the inflammatory injury and improves outcome after septic insult.
Paper: Balancing Innate Immunity and Inflammatory State via Modulation of Neutrophil Function: A Novel Strategy to Fight Sepsis. Haoshu Fang, et al. J Immunol Res. 2015;2015:187048. PMC4699010, F2
Pathway figure: Balanced modulation of LBP-effect by LBP blockade and G-CSF pretreatment in sepsis
